A KEGG ortholog group

Functional classification
- KEGG Orthology (KO) > Brite Hierarchies > Protein families: signaling and cellular processes > Secretion system
- Secretion system > Type II secretion system > MSHA pilus biogenesis protein

This ortholog is MSHA biogenesis protein MshO.
KEGG ortholog K12285
Symbol: mshO

References
- Marsh JW and Taylor RK. Genetic and transcriptional analyses of the Vibrio cholerae mannose-sensitive hemagglutinin type 4 pilus gene locus. J Bacteriol 181:1110-7 (1999) PMID:9973335
